Organism: Methanocorpusculum labreanum (strain ATCC 43576 / DSM 4855 / Z)

Sub-pathway: 5,10-methenyl-5,6,7,8-tetrahydromethanopterin from CO(2)
Step 3 of 3: Methenyltetrahydromethanopterin cyclohydrolase, gene mch (Mlab_0399), UniProt A2SQG9, EC 3.5.4.27
  5,10-methenyl-5,6,7,8-tetrahydromethanopterin + H2O = N(5)-formyl-5,6,7,8-tetrahydromethanopterin + H(+) [RHEA:19053]
  Location: Cytoplasm
  Evidence for the pathway: by sequence model

Sub-pathway: 5,10-methylene-5,6,7,8-tetrahydromethanopterin from 5,10-methenyl-5,6,7,8-tetrahydromethanopterin (coenzyme F420 route)
Step 1 of 1: F420-dependent methylenetetrahydromethanopterin dehydrogenase, gene mtd (Mlab_0079), UniProt A2SPK1, EC 1.5.98.1
  5,10-methylenetetrahydromethanopterin + oxidized coenzyme F420-(gamma-L-Glu)(n) + 2 H(+) = 5,10-methenyl-5,6,7,8-tetrahydromethanopterin + reduced coenzyme F420-(gamma-L-Glu)(n) [RHEA:16721]
  Function: Catalyzes the reversible reduction of methenyl-H(4)MPT(+) to methylene-H(4)MPT.
  Evidence for the pathway: by sequence model

Pathway: methanogenesis from CO(2) (one-carbon metabolism) in Methanocorpusculum labreanum (strain ATCC 43576 / DSM 4855 / Z).
